EC 5.3.1.13: arabinose-5-phosphate isomerase

Reaction catalysed:
- D-arabinose 5-phosphate = D-ribulose 5-phosphate
Other names: arabinose phosphate isomerase; phosphoarabinoisomerase
Comments:
- The enzyme is involved in the pathway for synthesis of 3-deoxy-D-manno-octulosonate (Kdo), a component of bacterial lipopolysaccharides and plant call walls.
Class: Isomerases (EC 5.-.-.-) > Intramolecular oxidoreductases (EC 5.3.-.-) > Interconverting aldoses and ketoses (EC 5.3.1.-)
Rhea reactions: D-arabinose 5-phosphate = D-ribulose 5-phosphate (RHEA:23104)
Pathways recorded on its proteins:
- Carbohydrate biosynthesis; 3-deoxy-D-manno-octulosonate biosynthesis; 3-deoxy-D-manno-octulosonate from D-ribulose 5-phosphate (9)
- Bacterial outer membrane biogenesis; lipopolysaccharide biosynthesis (9)

Swiss-Prot proteins (20 in 12 organisms):
- Arabidopsis thaliana (Mouse-ear cress): SETH3 (Q9M1T1)
- Escherichia coli: kpsF (P42502), kpsF (Q47334)
- Escherichia coli (strain K12): gutQ (P17115), kdsD (P45395)
- Escherichia coli O157:H7: gutQ (Q8X4S5), kdsD (Q8X9J0)
- Escherichia coli O6:H1 (strain CFT073 / ATCC 700928 / UPEC): gutQ (Q8FEN7), kdsD (Q8FD73), kpsF (Q8FDQ2)
- Francisella tularensis subsp. tularensis (strain SCHU S4 / Schu 4): kdsD (Q5NGP7)
- Haemophilus influenzae (strain ATCC 51907 / DSM 11121 / KW20 / Rd): HI_1678 (P45313)
- Pseudomonas aeruginosa (strain ATCC 15692 / DSM 22644 / CIP 104116 / JCM 14847 / LMG 12228 / 1C / PRS 101 / PAO1): kdsD (Q9HVW0)
- Salmonella typhi: gutQ (Q8Z4C7), kdsD (Q8Z3G6)
- Salmonella typhimurium (strain LT2 / SGSC1412 / ATCC 700720): gutQ (Q8ZMJ9), kdsD (Q8ZLS1)
- Shigella flexneri: gutQ (Q83MK2), kdsD (Q83JF4)
- Yersinia pestis: kdsD (Q8D1Q8)
